Recon 2: Hyaluronan metabolism
Organism: Homo sapiens
5 reactions and 7 genes.

reaction | equation | compartment | EC | gene rule | PMID
beta-glucuronidase, lysosomal | H2O + hyaluronan => D-glucuronate + hyaluronan degradation product 1 | lysosome | 3.2.1.31 | (GUSB) or (HYAL3) | 3468507, 3924735, 3987656
beta-N-acetylhexosaminidase, lysosomal | H2O + hyaluronan degradation product 1 => N-acetyl-D-glucosamine + hyaluronan biosynthesis, precursor 1 | lysosome | 3.2.1.52 | (HEXA and HEXB) or (HEXA) or (HEXB) | 10336991, 11707436, 12562784
beta-glucuronidase, lysosomal | 2 H2O + hyaluronan biosynthesis, precursor 1 => N-acetyl-D-glucosamine + D-glucuronate | lysosome | 3.2.1.31 | GUSB | 3468507, 3924735, 3987656
hyaluronan synthase | UDP-N-acetyl-alpha-D-glucosamine(2-) [cytosol] + UDP-D-glucuronate [cytosol] => 2 H+ [cytosol] + 2 UDP [cytosol] + hyaluronan biosynthesis, precursor 1 [extracellular space] | several | 2.4.1.212 | (HAS3) or (HAS1) or (HAS3) or (HAS2) | 12512858, 8651928, 8798477, 8798544, 9083017
hyaluronan synthase | hyaluronan biosynthesis, precursor 1 [extracellular space] + UDP-N-acetyl-alpha-D-glucosamine(2-) [cytosol] + UDP-D-glucuronate [cytosol] => 2 H+ [cytosol] + 2 UDP [cytosol] + hyaluronan [extracellular space] | several | 2.4.1.212 | (HAS3) or (HAS1) or (HAS3) or (HAS2) | 12512858, 8651928, 8798477, 8798544, 9083017